# alpha-1,4-digalacturonate transport system substrate-binding protein
KEGG ortholog K17241
Symbol: aguE

[Pathways]
ABC transporters (map02010)

[Functional classification]
KEGG Orthology (KO) > Brite Hierarchies > Protein families: signaling and cellular processes > Transporters
Transporters > ABC transporters, prokaryotic type > Saccharide, polyol, and lipid transporters > Alpha-1,4-digalacturonate transporter

[Cross-references]
COG: COG1653
TC: 3.A.1.1.39

[References]
Nanavati DM et al. Several archaeal homologs of putative oligopeptide-binding proteins encoded by Thermotoga maritima bind sugars. Appl Environ Microbiol 72:1336-45 (2006) doi:10.1128/AEM.72.2.1336-1345.2006
